GDF3 (Homo sapiens): relations recorded in Comparative Toxicogenomics Database
Pathway Commons computed the links between genes from records about chemicals. Many just mean that two genes share a chemical or a treatment in the cited papers.

GDF3 is affected by (+)-catechin [PMID 24763279]; 5-aza-2'-deoxycytidine [PMID 23300844]; CGP 52608 [PMID 28238834]; all-trans-retinoic acid [PMID 16168501]; benzo[a]pyrene [PMID 27901495]; benzo[e]pyrene [PMID 30157460]; bis(2-ethylhexyl) phthalate [PMID 31163220]; bisphenol A [PMID 31400064]; bucladesine [PMID 31400064]; cisplatin [PMID 23300844]; folic acid [PMID 21867686]; lipopolysaccharide; methapyrilene [PMID 30157460]; methylmercury compound [PMID 31400064]; paracetamol [PMID 26690555]; paraquat [PMID 30698896, 31400064]; triclosan [PMID 20507366]; valproic acid [PMID 25979313].
GDF3 is in a complex with RORA.